MEST
Organism: Homo sapiens
Identifier: Q5EB52
Protein name: Mesoderm-specific transcript homolog protein

Regulation collected from pathway and interaction resources:
1. MYC (Myc proto-oncogene protein) regulates transcription of MEST [HTRIdb; PMID 18414489]
2. SOX6 (Transcription factor SOX-6) induces transcription of MEST [SIGNOR; PMID 26893351]

Intercellular roles and location: intracellular, transmembrane, transmembrane predicted